SREBF2 (sterol regulatory element binding transcription factor 2)
Homo sapiens, HTRIdb

Content: experimentally verified transcription factor binding to human genes, grouped by technique and paper

Chromatin Immunoprecipitation, PMID 19323650 (1):
- CASP7 (caspase 7)

Chromatin Immunoprecipitation, PMID 20460578 (1):
NPC1L1

Electrophoretic Mobility Shift Assay, PMID 10455139 (1):
MTTP

Electrophoretic Mobility Shift Assay, PMID 16335799 (1):
- ACOT7 (acyl-CoA thioesterase 7)

Electrophoretic Mobility Shift Assay, PMID 16697011 (1):
LRP1B

Electrophoretic Mobility Shift Assay, PMID 20728021 (1):
PON1

Electrophoretic Mobility Shift Assay, PMID 20980003 (1):
- LRP1 (LDL receptor related protein 1)
